Organism: Corynebacterium aurimucosum (strain ATCC 700975 / DSM 44827 / CIP 107346 / CN-1) (Corynebacterium nigricans)

Sub-pathway: UMP from uracil
Step 1 of 1: Uracil phosphoribosyltransferase, gene upp (cauri_0537), UniProt C3PLD0, EC 2.4.2.9
  UMP + diphosphate = 5-phospho-alpha-D-ribose 1-diphosphate + uracil [RHEA:13017]
  Cofactors: Mg(2+)
  Regulation: Allosterically activated by GTP.
  Evidence for the pathway: by sequence model

Pathway: UMP biosynthesis via salvage pathway (pyrimidine metabolism) in Corynebacterium aurimucosum (strain ATCC 700975 / DSM 44827 / CIP 107346 / CN-1) (Corynebacterium nigricans).
